Organism: Homo sapiens
Category: Metabolite Pathway / Drug Action

Proteins
T-cell surface glycoprotein CD4 (CD4, P01730); Intestinal-type alkaline phosphatase (ALPI, P09923)

Genes in the diagram
ABCC3

Compounds and other labels in the diagram
Calcium; Glycoprotein; Inhibition; Magnesium; Phosphate; Protein; Reverse Transcriptase; Zinc (II) ion

Summary
Fostemsavir is the phosphonooxymethyl prodrug of temsavir, which is a HIV-1 attachment inhibitor that binds to the gp120 subunit within the HIV-1 gp160 envelope glycoprotein. Fostemavir is the first attachment inhibitor to receive FDA approval, granted in July 2020, for use in combination with other antretrovirals. The gp120 subunit within the gp160 envelpe glycoprotein of HIV-1 are responsible for facilitating attachment of the virus to the host cell CD4 receptors. Fostemsavir is metabolized in the microvilli of the small intestine into temsavir by the enzyme Intestinal-type alkaline phosphatase. It is transported into the blood where temsavir inhibits the envelope glycoprotein of HIV-1 by binding directly to the gp120 subunit, which inhibits the viral interaction with host CD4 receptors, thereby preventing the initial attachment of the virus. It has also been shown to inhibit other gp120-dependent post-attachment steps required for viral entry. The inability for the virus to attach and release viral components into the host cell greatly reduces the replication of the virus.

References
PMID 29271653, PMID 30980734, PMID 29920093, PMID 3468508, PMID 3469665, PMID 2841341

Pathway: Fostemsavir Action Pathway (SMP0125963, PW127536)